6,7-dichloro-1H-indole-2,3-dione 3-oxime
Homo sapiens, Comparative Toxicogenomics Database, MeSH C493327

6,7-dichloro-1H-indole-2,3-dione 3-oxime results in increased activity of protein:
- KCNN3, KCNN4 (PMID 17486140)

Interactions in context:
- 6,7-dichloro-1H-indole-2,3-dione 3-oxime promotes the reaction [Calcium results in increased activity of KCNN3 protein] (PMID 17486140)
- bicuculline methobromide inhibits the reaction [6,7-dichloro-1H-indole-2,3-dione 3-oxime results in increased activity of KCNN3 protein] (PMID 17486140)
- Charybdotoxin inhibits the reaction [6,7-dichloro-1H-indole-2,3-dione 3-oxime results in increased activity of KCNN4 protein] (PMID 17486140)
